Organism: Eremothecium gossypii (strain ATCC 10895 / CBS 109.51 / FGSC 9923 / NRRL Y-1056) (Yeast) (Ashbya gossypii)

Member: 1,4-alpha-glucan-branching enzyme, gene GLC3 (AEL044W), UniProt Q757Q6, EC 2.4.1.18
  Transfers a segment of a (1->4)-alpha-D-glucan chain to a primary hydroxy group in a similar glucan chain.
  Location: Cytoplasm
  Function: Glycogen-branching enzyme participates in the glycogen biosynthetic process along with glycogenin and glycogen synthase. Generates alpha-1,6-glucosidic branches from alpha-1,4-linked glucose chains, to increase solubility of the glycogen polymer.
  Evidence for the pathway: by similarity

Pathway: glycogen biosynthesis (glycan biosynthesis) in Eremothecium gossypii (strain ATCC 10895 / CBS 109.51 / FGSC 9923 / NRRL Y-1056) (Yeast) (Ashbya gossypii).
